# Kcnq1
Organism: Mus musculus
Protein name: Potassium voltage-gated channel subfamily KQT member 1

Ligands in cell-cell communication lists:
- Calm1 (Calmodulin-1): listed by Cain 2020, CellTalkDB, OmniPath ligrecextra; PMID 16556866, 36763058, 37192161, 25441029, 28575668, 31883792, 19521339
- Calml3 (Calmodulin-like protein 3): listed by CellTalkDB, LIANA mouse consensus; PMID 26184980
- Calm2 (Calmodulin-2): listed by Cain 2020
- Calm3 (Calmodulin-3): listed by Cain 2020